RHEA:38103: L-galactonate dehydratase

Enzyme classification: EC 4.2.1.146, L-galactonate dehydratase
Equation: L-galactonate = 2-dehydro-3-deoxy-L-galactonate + H2O
Left side:
- L-galactonate: CHEBI:53071; formula C6H11O7, charge -1; SMILES O=C([O-])[C@@H](O)[C@H](O)[C@H](O)[C@@H](O)CO
Right side:
- 2-dehydro-3-deoxy-L-galactonate [2-keto-3-deoxy-L-galactonate]: CHEBI:75545; formula C6H9O6, charge -1; SMILES O=C([O-])C(=O)C[C@H](O)[C@@H](O)CO
- H2O [water]: CHEBI:15377; formula H2O, charge 0; SMILES O
Reaction SMILES (left to right): O=C([O-])[C@@H](O)[C@H](O)[C@H](O)[C@@H](O)CO>>O=C([O-])C(=O)C[C@H](O)[C@@H](O)CO.[H]O[H]
Status: approved, chemically balanced.
Cross-references: MetaCyc RXN-11380; KEGG R10532

Enzymes curated in Swiss-Prot (1 proteins, 1 organisms):
- Trichoderma reesei (Filamentous fungus) (Hypocrea jecorina): lgd1, L-galactonate dehydratase (Q0QWS4; experimental; PMID:16879654)

Literature: PMID:18768163, PMID:16879654
